Reduced, Swimming performance leads to Increase, nerve spasm
Key event relationship 3674, AOP-Wiki
Upstream event: Reduced, Swimming performance
Downstream event: Increase, nerve spasm

Part of:
- Behavioral abnormalities due to increased expression of dopamine transporter and receptor-related genes (AOP 611)